Regulon: CzrA regulon
Organism: Listeria innocua Clip11262
Source: RegPrecise 3
Regulator type: Transcription factor
Regulation mode: repressor
Size: 4 genes in 1 operons
Method: comparative genomics reconstruction; positions are relative to the first gene's start codon
Biological process: Zinc resistance; Nickel resistance; Copper resistance; Cobalt resistance; Cadmium resistance
Effector: Zinc ion, (Zn2+); Silver ion, (Ag+); Nickel ion, (Ni2+); Copper ion, (Cu2+); Cobalt ion, (Co2+); Cadmium, ion (Cd2+)
Regulator family: ArsR
Regulator locus tag: lin2636
Regulog: CzrA - Listeriaceae

Regulated operons:
Operon czrA-lin2635-czcD-csbA
  Site: CATATGAATATATGACCATATA at -42 (score 6.5)
  czrA (lin2636): Transcriptional repressor of multiple metal-sensing, ArsR family
  lin2635: Hypothetical protein
  czcD (lin2634): Cation efflux transporter
  csbA (lin2633): Hypothetical protein
